Relations of Homo sapiens MIR7-1 in Comparative Toxicogenomics Database, through Pathway Commons
Gene-to-gene relations here were derived automatically, often by joining two papers through a shared chemical. They need not mean that one gene acts on the other.

MIR7-1 controls expression of KCNQ1OT1 [PMID 34648132]; METTL14 [PMID 34648132]; TFRC [PMID 34648132].
MIR7-1 has its expression controlled by METTL14 [PMID 34648132].
MIR7-1 is affected by biphenyl-4-amine [PMID 24857880]; doxorubicin [PMID 34648132]; hydrogen peroxide [PMID 26339600]; sodium arsenite [PMID 29207610, 34032870].